Mir218-2 (MGI:MGI:3618752)
Organism: Mus musculus
Type: Gene Ontology causal activity model

Annotated activities:
- Mir218-2 acts causally upstream of or within retina vasculature development in camera-type eye [PMID 20947829]
- Mir218-2 acts causally upstream of or within Roundabout signaling pathway [PMID 20947829]
- Mir218-2 acts causally upstream of or within regulation of endothelial cell migration [PMID 20947829]
- Mir218-2 acts causally upstream of or within long-term synaptic potentiation [PMID 25858512]
- Mir218-2 acts causally upstream of or within negative regulation of gene expression [PMID 20947829]